Organism: Homo sapiens
Source: CollecTRI2
Regulator class: DNA-binding transcription factor
Content: signed links from curated resources and from text mining of abstracts (ExTRI2); counts in brackets are statements of an increase or a decrease

Activated targets (12):
- VANGL2 (VANGL planar cell polarity protein 2): ExTRI2 (2 up, 0 down); PMID 30283008, 29590636
- UPK2 (uroplakin 2): ExTRI2; PMID 19494835
- AKT1 (AKT serine/threonine kinase 1): ExTRI2; PMID 21856281, 26063791
- TGM1 (transglutaminase 1): ExTRI2 (2 up, 0 down); PMID 19521564, 26975724, 21081122
- CELSR1 (cadherin EGF LAG seven-pass G-type receptor 1): ExTRI2; PMID 30283008
- TGFA (transforming growth factor alpha): ExTRI2; PMID 18485343
- GSK3B (glycogen synthase kinase 3 beta): ExTRI2; PMID 26063791
- NOS3 (nitric oxide synthase 3): ExTRI2; PMID 25658689, 33799664
- ITGAL (integrin subunit alpha L): ExTRI2; PMID 15544853
- SP7 (Sp7 transcription factor): ExTRI2; PMID 30735122
- FSCN1 (fascin actin-bundling protein 1): ExTRI2 (2 up, 0 down); PMID 34494554
- SLC6A11 (solute carrier family 6 member 11): ExTRI2; PMID 35775994

Repressed targets (6):
- CCL17 (C-C motif chemokine ligand 17): ExTRI2 (1 up, 1 down); PMID 30341279
- CD247 (CD247 molecule): ExTRI2; PMID 30341279
- CDH1 (cadherin 1): ExTRI2 (4 up, 6 down); PMID 26837418, 25652130, 34494554
- PTEN (phosphatase and tensin homolog): ExTRI2 (2 up, 1 down); PMID 22094257, 26063791, 33843098, 29238073
- RAP1A (RAP1A, member of RAS oncogene family): ExTRI2; PMID 15544853
- TH (tyrosine hydroxylase): ExTRI2; PMID 27159391

Targets with no sign in the literature, given a positive sign by the database's default rules (20):
- DLX2 (distal-less homeobox 2): ExTRI2; PMID 38187542
- ELF3 (E74 like ETS transcription factor 3): ExTRI2; PMID 27667567
- FLG (filaggrin): ExTRI2; PMID 33775911
- FOXE1 (forkhead box E1): ExTRI2; PMID 31564061
- HOPX (HOP homeobox): ExTRI2; PMID 36442813
- ID3 (inhibitor of DNA binding 3): ExTRI2; PMID 38187542
- MSH2 (mutS homolog 2): ExTRI2; PMID 22614019
- NFIX (nuclear factor I X): ExTRI2; PMID 38187542
- NKX2-3 (NK2 homeobox 3): ExTRI2; PMID 38187542
- NTN1 (netrin 1): ExTRI2; PMID 31564061
- PITX1 (paired like homeodomain 1): ExTRI2; PMID 38187542
- PITX2 (paired like homeodomain 2): ExTRI2; PMID 38187542
- RHOA (ras homolog family member A): ExTRI2; PMID 21686262
- RIPK4 (receptor interacting serine/threonine kinase 4): ExTRI2; PMID 27667567
- RUNX1 (RUNX family transcription factor 1): ExTRI2; PMID 38187542
- SOX2 (SRY-box transcription factor 2): ExTRI2; PMID 38187542
- TBX1 (T-box transcription factor 1): ExTRI2; PMID 38187542
- TP63 (tumor protein p63): ExTRI2; PMID 38187542
- VAX1 (ventral anterior homeobox 1): ExTRI2; PMID 31564061
- ZNF536 (zinc finger protein 536): ExTRI2; PMID 38187542

Regulator: GRHL3 (grainyhead like transcription factor 3)
